AT5G08520 regulon
Arabidopsis thaliana, AGRIS AtRegNet

Regulator gene: Duplicated homeodomain-like superfamily protein

Activated targets (3):
- NCED3 (AT3G14440), nine-cis-epoxycarotenoid dioxygenase 3: direct, PMID 26243618
- RD26 (AT4G27410), NAC (No Apical Meristem) domain transcriptional regulator superfamily protein: direct, PMID 26243618
- NAC019 (AT1G52890), NAC domain containing protein 19: direct, PMID 26243618

Targets with no stated sign (2):
- PHB (AT2G34710), Homeobox-leucine zipper family protein / lipid-binding START domain-containing protein: direct, Taylor-Teeples et al. 2014, PMID 25533953
- IRX1 (AT4G18780), cellulose synthase family protein: direct, Taylor-Teeples et al. 2014, PMID 25533953
